Candidate Homo sapiens genes, from OCR of the figure and alias matching: SP1, HDAC2, TNC, TLR4, HDAC1, MYD88, HDAC3

Caption: Schematic diagram of the potential mechanisms of HDAC1 and HDAC2 in microglial activation and/or neuropathic pain. Tnc can stimulate HDAC1 expression and activity in microglia, at least partly in a TLR4-dependent manner. Specificity protein 1 (Sp1) seduces histone deacetylation in the PGC-1α promoter and inhibits PGC-1α expression with the help of HDAC2, leading to neuropathic pain and inflammation as well as mitochondrial dysfunction. T-LAK-cell-originated protein kinase (TOPK) can bind to HDAC1 and HDAC2 and regulate their phosphorylation and degradation, thereby shifting microglia/macrophage polarization toward the M2 phenotype. This action can inhibit microglial inflammation. LPS can induce neuroinflammation through the HDAC2/TLR4/MyD88/NF-κB pathway. Additionally, TLR4 activation by LPS downregulates the expression of α7 nAChR mRNA through histone H3 deacetylation mediated by HDAC2 and HDAC3
Paper: Histone deacetylases: the critical enzymes for microglial activation involved in neuropathic pain. Yi Ding, et al. Front Pharmacol. 2025;16(NA). PMC11922887, F1
Pathway figure: Potential mechanisms of HDAC1 and HDAC2 in microglial activation and/or neuropathic pain
